THNSL2 (threonine synthase-like 2 (S. cerevisiae))
Signalling relations curated in SPIKE. Organism: Homo sapiens.

Interacts with: ZBTB16 (Y2H) [PMID 16169070]; ARPC3 (Y2H) [PMID 16169070]